Curated chemical-gene interactions, Comparative Toxicogenomics Database
Organism: Mus musculus

Interactions in context:
- the compound inhibits the reaction [Cocaine results in increased expression of CREB1 protein] (PMID 16710312)
- the compound inhibits the reaction [Cocaine results in increased expression of FOS protein] (PMID 16710312)
- the compound inhibits the reaction [Cocaine results in increased expression of FOSB protein alternative form] (PMID 16710312)
- the compound inhibits the reaction [Cocaine results in increased expression of PPP1R1B protein] (PMID 16710312)

Compound: N,N'-dicyclopentyl-2-methylsulfanyl-5-nitro-pyrimidine-4,6-diamine (MeSH C478058)
